RHEA:84083: 11beta-hydroxyprogesterone + NAD(+) = 11-oxoprogesterone + NADH + H(+)

Left side:
- 11beta-hydroxyprogesterone [11β-hydroxyprogesterone]: CHEBI:28247; formula C21H30O3, charge 0; SMILES CC(=O)[C@H]1CC[C@H]2[C@@H]3CCC4=CC(=O)CC[C@]4(C)[C@H]3[C@@H](O)C[C@]12C
- NAD(+) [NAD(1−)]: CHEBI:57540; formula C21H26N7O14P2, charge -1; SMILES NC(=O)c1ccc[n+]([C@@H]2O[C@H](COP(=O)([O-])OP(=O)([O-])OC[C@H]3O[C@@H](n4cnc5c(N)ncnc54)[C@H](O)[C@@H]3O)[C@@H](O)[C@H]2O)c1
Right side:
- 11-oxoprogesterone [11-Ketoprogesterone]: CHEBI:166773; formula C21H28O3, charge 0; SMILES CC(=O)[C@H]1CC[C@H]2[C@@H]3CCC4=CC(=O)CC[C@]4(C)[C@H]3C(=O)C[C@]12C
- NADH [NADH(2−)]: CHEBI:57945; formula C21H27N7O14P2, charge -2; SMILES NC(=O)C1=CN([C@@H]2O[C@H](COP(=O)([O-])OP(=O)([O-])OC[C@H]3O[C@@H](n4cnc5c(N)ncnc54)[C@H](O)[C@@H]3O)[C@@H](O)[C@H]2O)C=CC1
- H(+) [hydron]: CHEBI:15378; formula H, charge 1; SMILES [H+]
Reaction SMILES (left to right): [H][C@@]12CCC3=CC(=O)CC[C@]3(C)[C@@]1([H])[C@@H](O)C[C@]1(C)[C@@H](C(C)=O)CC[C@@]21[H].NC(=O)C1=CC=C[N+]([C@@H]2O[C@H](COP(=O)([O-])OP(=O)([O-])OC[C@H]3O[C@@H](N4C=NC5=C4N=CN=C5N)[C@H](O)[C@@H]3O)[C@@H](O)[C@H]2O)=C1>>[H][C@@]12CCC3=CC(=O)CC[C@]3(C)[C@@]1([H])C(=O)C[C@]1(C)[C@@H](C(C)=O)CC[C@@]21[H].NC(=O)C1=CN([C@@H]2O[C@H](COP(=O)([O-])OP(=O)([O-])OC[C@H]3O[C@@H](N4C=NC5=C4N=CN=C5N)[C@H](O)[C@@H]3O)[C@@H](O)[C@H]2O)C=CC1.[H+]
Status: approved, chemically balanced.
Gene Ontology function: GO:0070523 11-beta-hydroxysteroid dehydrogenase (NAD+) activity
Specific form of: an 11beta-hydroxysteroid + NAD(+) = an 11-oxosteroid + NADH + H(+) (RHEA:53116)

Literature: PMID:29277707, PMID:30825506
